CALM1-KCNQ4(splice variant hKv7.4a) complex
Homo sapiens, CORUM

CaM binds to two isoforms (P56696-1 long and P56696-2 short) of the hKv7.4 channel in a Ca(2+)-independent manner but that only the long isoform (hKv7.4a) is regulated by Ca(2+)/CaM. P62158 is obsolete. On May 10, 2017 this ID became obsolete. It can now be found as secondary accession in P0DP23, P0DP24 and P0DP25.

Synonyms: CaM-Kv7.4(splice variant 1) complex
Functions: regulation of potassium ion transport
Purification: coimmunoprecipitation
Reference: PMID 26515070

Subunits (2):
- KCNQ4 (potassium voltage-gated channel subfamily Q member 4): Potassium voltage-gated channel subfamily KQT member 4
- CALM1 (calmodulin 1): Calmodulin-1
